Compound: Lampranthin II
KEGG compound C08552

## Properties
* Formula: C34H34N2O16
* Exact mass: 726.1908
* Mol weight: 726.64

## Reactions
* Betanin + 1-O-Feruloyl-beta-D-glucose <=> Lampranthin II + D-Glucose (R08823, EC 2.3.1.-)

## Pathways
* Betalain biosynthesis (map00965)
* Metabolic pathways (map01100)
* Biosynthesis of secondary metabolites (map01110)

## Cross-references
* CAS: 32074-65-0
* PubChem: 10745
* KNApSAcK: C00001594
* NIKKAJI: J338.613I
